Pathway figure: Reduced dopaminergic transmission in the mesolimbic pathway may overrule orexigenic signals from the arcuate nucleus
Paper: Alterations in hypothalamic gene expression following Roux-en-Y gastric bypass. Pernille Barkholt, et al. Mol Metab. 2016 Apr;5(4):296-304. PMC4811984, Figure 6
Automatic matches of the figure's words to Homo sapiens gene names (unchecked): NPY, AGRP, POMC, ARC, TH

Caption: Reduced dopaminergic transmission in the mesolimbic pathway may overrule orexigenic signals from the arcuate nucleus. We hypothesize that the downregulated dopaminergic signaling in the mesolimbic pathway in rats following RYGB surgery may lead to an increased inhibitory GABAergic output from the NAc shell, which consequently overrules the stimulated orexigenic pathway from the Arc to the LHA.
